# acox3, acyl-CoA oxidase 3, pristanoyl (Danio rerio)

Lipid-related gene in the LIPID MAPS Proteome Database (LMP011755). Gene ID 406421. UniProt Q7T2B6.

Synonyms: zgc:64087
Similarity: Belongs to the acyl-CoA oxidase family.
GO function: acyl-CoA dehydrogenase activity (IEA); acyl-CoA oxidase activity (IEA); flavin adenine dinucleotide binding (IEA)
GO process: fatty acid beta-oxidation (IEA)
GO component: peroxisome (IEA)
Domains: Acyl-CoA dehydrogenase/oxidase C-terminal; Acyl-CoA dehydrogenase/oxidase, N-terminal and middle domain; Acyl-CoA oxidase; Acyl-CoA oxidase, C-terminal; Acyl-CoA oxidase/dehydrogenase, central domain